Organism: Citrobacter koseri ATCC BAA-895
Source: RegPrecise 3
Regulator type: Transcription factor
Regulation mode: repressor
Size: 5 genes in 2 operons
Method: comparative genomics reconstruction; positions are relative to the first gene's start codon

Regulated operons:
Operon bioA
  Site: TCGTAAACC-(16)-GGTTTACAA at -41 (score 9.1)
  bioA (CKO_02354): Adenosylmethionine-8-amino-7-oxononanoate aminotransferase (EC 2.6.1.62)
Operon bioB-bioF-bioC-bioD
  Site: TTGTAAACC-(16)-GGTTTACGA at -79 (score 9.1)
  bioB (CKO_02353): Biotin synthase (EC 2.8.1.6)
  bioF (CKO_02352): 8-amino-7-oxononanoate synthase (EC 2.3.1.47)
  bioC (CKO_02351): Biotin synthesis protein bioC
  bioD (CKO_02350): Dethiobiotin synthetase (EC 6.3.3.3)

Regulon: BirA regulon
Biological process: Biotin biosynthesis
Effector: Biotin
Regulator family: BirA
Regulator locus tag: CKO_03018
Regulog: BirA - Enterobacteriales
